D-glyceraldehyde dehydrogenase (NADP+)
EC 1.2.1.89
Class: Oxidoreductases > Acting on the aldehyde or oxo group of donors > With NAD+ or NADP+ as acceptor
Systematic name: D-glyceraldehyde:NADP+ oxidoreductase
Also called: glyceraldehyde dehydrogenase; GADH

## Reaction
  D-glyceraldehyde + NADP+ + H2O = D-glycerate + NADPH + H+

## Reactions in KEGG
  D-Glyceraldehyde + NADP+ + H2O <=> D-Glycerate + NADPH + H+ (R10615)

## Substrates
  D-glyceraldehyde; NADP+; H2O

## Products
  D-glycerate; NADPH; H+

## Pathways
  Pentose phosphate pathway (map00030)
  Metabolic pathways (map01100)
  Microbial metabolism in diverse environments (map01120)

## Comment
  The enzyme from the archaea Thermoplasma acidophilum and Picrophilus torridus is involved in the non-phosphorylative Entner-Doudoroff pathway. cf. EC 1.2.99.8, glyceraldehyde dehydrogenase (FAD-containing).

## Orthologs
  D-glyceraldehyde dehydrogenase (NADP+) (gadh, K18128)

## History
  EC 1.2.1.89 created 2014

## References
  Jung JH and Lee SB. Identification and characterization of Thermoplasma acidophilum glyceraldehyde dehydrogenase: a new class of NADP+-specific aldehyde dehydrogenase. Biochem J 397:131-8 (2006) PMID:16566751
  Reher M and Schonheit P. Glyceraldehyde dehydrogenases from the thermoacidophilic euryarchaeota Picrophilus torridus and Thermoplasma acidophilum, key enzymes of the non-phosphorylative Entner-Doudoroff pathway, constitute a novel enzyme family within the aldehyde dehydrogenase superfamily. FEBS Lett 580:1198-204 (2006) PMID:16458304
